TEMPO
Homo sapiens, Comparative Toxicogenomics Database, MeSH C003959

Interactions in context:
- TEMPO inhibits the reaction [Ozone results in increased expression of CXCL8 mRNA] (PMID 19162161)
- TEMPO inhibits the reaction [Ozone results in increased expression of CXCL8 protein] (PMID 19162161)
- TEMPO inhibits the reaction [Ozone results in increased secretion of CXCL8 protein] (PMID 19162161)
- TEMPO inhibits the reaction [Raloxifene Hydrochloride results in increased expression of HMOX1 mRNA] (PMID 20888885)
- [1,6-diaminohexane binds to TEMPO] inhibits the reaction [MPO protein results in increased chemical synthesis of Hypochlorous Acid] (PMID 34085520)
- [1,6-diaminohexane binds to TEMPO] inhibits the reaction [MPO protein results in increased degradation of Hydrogen Peroxide] (PMID 34085520)
- [1,6-diaminohexane binds to TEMPO] inhibits the reaction [MPO protein results in increased oxidation of Nitric Oxide] (PMID 34085520)
- [Cadaverine binds to TEMPO] inhibits the reaction [MPO protein results in increased chemical synthesis of Hypochlorous Acid] (PMID 34085520)
- [Cadaverine binds to TEMPO] inhibits the reaction [MPO protein results in increased degradation of Hydrogen Peroxide] (PMID 34085520)
- [Cadaverine binds to TEMPO] inhibits the reaction [MPO protein results in increased oxidation of Nitric Oxide] (PMID 34085520)
- [ethylenediamine binds to TEMPO] inhibits the reaction [MPO protein results in increased chemical synthesis of Hypochlorous Acid] (PMID 34085520)
- [ethylenediamine binds to TEMPO] inhibits the reaction [MPO protein results in increased degradation of Hydrogen Peroxide] (PMID 34085520)
- [ethylenediamine binds to TEMPO] inhibits the reaction [MPO protein results in increased oxidation of Nitric Oxide] (PMID 34085520)
- Heparin inhibits the reaction [[1,6-diaminohexane binds to TEMPO] inhibits the reaction [MPO protein results in increased chemical synthesis of Hypochlorous Acid]] (PMID 34085520)
- Heparin inhibits the reaction [[Cadaverine binds to TEMPO] inhibits the reaction [MPO protein results in increased chemical synthesis of Hypochlorous Acid]] (PMID 34085520)
- Heparin inhibits the reaction [[Putrescine binds to TEMPO] inhibits the reaction [MPO protein results in increased chemical synthesis of Hypochlorous Acid]] (PMID 34085520)
- Heparin inhibits the reaction [[Spermine binds to TEMPO] inhibits the reaction [MPO protein results in increased chemical synthesis of Hypochlorous Acid]] (PMID 34085520)
- Heparin inhibits the reaction [[trimethylenediamine binds to TEMPO] inhibits the reaction [MPO protein results in increased chemical synthesis of Hypochlorous Acid]] (PMID 34085520)
- [Putrescine binds to TEMPO] inhibits the reaction [MPO protein results in increased chemical synthesis of Hypochlorous Acid] (PMID 34085520)
- [Putrescine binds to TEMPO] inhibits the reaction [MPO protein results in increased degradation of Hydrogen Peroxide] (PMID 34085520)
- [Putrescine binds to TEMPO] inhibits the reaction [MPO protein results in increased oxidation of Nitric Oxide] (PMID 34085520)
- [Spermine binds to TEMPO] inhibits the reaction [MPO protein results in increased chemical synthesis of Hypochlorous Acid] (PMID 34085520)
- [Spermine binds to TEMPO] inhibits the reaction [MPO protein results in increased degradation of Hydrogen Peroxide] (PMID 34085520)
- [Spermine binds to TEMPO] inhibits the reaction [MPO protein results in increased oxidation of Nitric Oxide] (PMID 34085520)
- [trimethylenediamine binds to TEMPO] inhibits the reaction [MPO protein results in increased chemical synthesis of Hypochlorous Acid] (PMID 34085520)
- [trimethylenediamine binds to TEMPO] inhibits the reaction [MPO protein results in increased degradation of Hydrogen Peroxide] (PMID 34085520)
- [trimethylenediamine binds to TEMPO] inhibits the reaction [MPO protein results in increased oxidation of Nitric Oxide] (PMID 34085520)
- TEMPO inhibits the reaction [Tetradecanoylphorbol Acetate results in increased expression of MSR1 mRNA] (PMID 9614211)
- TEMPO inhibits the reaction [Tetradecanoylphorbol Acetate results in increased expression of MSR1 mRNA alternative form] (PMID 9614211)

Effects on cell and tissue processes:
- TEMPO results in decreased cell growth, in Hep G2 Cells (PMID 28993908)
- [1,6-diaminohexane binds to TEMPO] inhibits the reaction [MPO protein results in increased reactive nitrogen species metabolic process], in Cell-Free System (PMID 34085520)
- [1,6-diaminohexane binds to TEMPO] inhibits the reaction [[MPO protein results in increased reactive nitrogen species metabolic process] which results in increased abundance of 3-nitrotyrosine], in Cell-Free System (PMID 34085520)
- [Cadaverine binds to TEMPO] inhibits the reaction [MPO protein results in increased reactive nitrogen species metabolic process], in Cell-Free System (PMID 34085520)
- [Cadaverine binds to TEMPO] inhibits the reaction [[MPO protein results in increased reactive nitrogen species metabolic process] which results in increased abundance of 3-nitrotyrosine], in Cell-Free System (PMID 34085520)
- [ethylenediamine binds to TEMPO] inhibits the reaction [MPO protein results in increased reactive nitrogen species metabolic process], in Cell-Free System (PMID 34085520)
- [ethylenediamine binds to TEMPO] inhibits the reaction [[MPO protein results in increased reactive nitrogen species metabolic process] which results in increased abundance of 3-nitrotyrosine], in Cell-Free System (PMID 34085520)
- [Putrescine binds to TEMPO] inhibits the reaction [MPO protein results in increased reactive nitrogen species metabolic process], in Cell-Free System (PMID 34085520)
- [Putrescine binds to TEMPO] inhibits the reaction [[MPO protein results in increased reactive nitrogen species metabolic process] which results in increased abundance of 3-nitrotyrosine], in Cell-Free System (PMID 34085520)
- [Spermine binds to TEMPO] inhibits the reaction [MPO protein results in increased reactive nitrogen species metabolic process], in Cell-Free System (PMID 34085520)
- [Spermine binds to TEMPO] inhibits the reaction [[MPO protein results in increased reactive nitrogen species metabolic process] which results in increased abundance of 3-nitrotyrosine], in Cell-Free System (PMID 34085520)
- [trimethylenediamine binds to TEMPO] inhibits the reaction [MPO protein results in increased reactive nitrogen species metabolic process], in Cell-Free System (PMID 34085520)
- [trimethylenediamine binds to TEMPO] inhibits the reaction [[MPO protein results in increased reactive nitrogen species metabolic process] which results in increased abundance of 3-nitrotyrosine], in Cell-Free System (PMID 34085520)
